Poly Adenosine Diphosphate Ribose
Caenorhabditis elegans, Comparative Toxicogenomics Database, MeSH D011064

Interactions in context:
- CSB-1 gene mutant form results in increased abundance of Poly Adenosine Diphosphate Ribose (PMID 25440059)
